# 8'-Hydroxyabscisate <=> Phaseic acid
KEGG reaction R07576

Equation:
8'-Hydroxyabscisate <=> Phaseic acid

Compounds:
- Phaseic acid (C09707, C15H20O5)
- 8'-Hydroxyabscisate (C15514, C15H20O5)

Substrate-product pairs:
- Phaseic acid / 8'-Hydroxyabscisate (RC02032)

Pathways:
- Carotenoid biosynthesis (map00906)
